Protein: ACSS1 (acyl-CoA synthetase short chain family member 1)
Species: Homo sapiens
Database: PhosphoSitePlus regulatory sites
Protein type: Carbohydrate Metabolism - glycolysis and gluconeogenesis; Carbohydrate Metabolism - propanoate; Carbohydrate Metabolism - pyruvate; EC 6.2.1.1; Ligase; Mitochondrial
UniProt: Q9NUB1

Modified sites with a known effect (1):
- K642 acetylation: LPKTRSGkVMRRLLR | domain AMP-binding_C | function: enzymatic activity, inhibited | PMID 16788062
